ZNF561: innate immunity interactions
Curated in InnateDB. Organism: Homo sapiens.

ZNF562 interacts with ZNF561 (physical association). anti tag coimmunoprecipitation, epithelial cell, embryonic kidney cell line, PMID 26186194